Published model iTL885: Reactions with no subsystem (part 2 of 2)
Organism: an organism that the file does not name
822 reactions and 659 genes.

reaction | equation | compartment | EC | gene rule | PMID
SS0681 | HYXN + PRPP -> IMP + PPI | cytoplasm | - | PICST_66841 | -
SS0694 | ASP + GTP + IMP -> ASUC + GDP + 2 H + PI | cytoplasm | - | PICST_85387 | -
SS0712 | H2O + IMP + NAD -> H + NADH + XMP | cytoplasm | - | PICST_65804 | -
SS0709 | ATP + GLN + H2O + XMP -> AMP + GLU + GMP + 2 H + PPI | cytoplasm | - | PICST_70121 | -
SS0705 | ATP + GMP <-> ADP + GDP | cytoplasm | - | PICST_72675 | -
SS0706 | DATP + GMP <-> DADP + GDP | cytoplasm | - | PICST_72675 | -
SS0662 | ATP + DAMP <-> ADP + DADP | cytoplasm | - | - | -
SS0724 | ATP + DADP <-> ADP + DATP | cytoplasm | - | PICST_67856 | -
SS0737 | GMP + H2O -> GSN + PI | cytoplasm | - | PICST_32593 or PICST_47650 | -
SS0664 | ATP + GSN -> ADP + GMP + H | cytoplasm | - | - | -
SS0668 | GSN + PI <-> GN + R1P | cytoplasm | - | - | -
SS0669 | DG + PI <-> DR1P + GN | cytoplasm | - | - | -
SS0677 | DT + PI <-> DR1P + THYM | cytoplasm | - | - | -
SS0679 | DR1P <-> DR5P | cytoplasm | - | PICST_77218 or PICST_91072 | -
SS0682 | GN + PRPP -> GMP + PPI | cytoplasm | - | PICST_66841 | -
SS0710 | GN + H2O + H -> NH3 + XAN | cytoplasm | - | PICST_36448 | -
SS0748 | PI + XTSN <-> R1P + XAN | cytoplasm | - | - | -
SS0588 | PI + RNAM <-> H + NICD + R1P | cytoplasm | - | - | -
SS0595 | H2O + NICD <-> NH3 + NICA | cytoplasm | - | PICST_33075 | -
SS0756 | H2O + NAD + XAN -> H + NADH + URATE | cytoplasm | - | - | -
SS0754 | 2 H2O + O2 + URATE -> ATN + CO2 + H2O2 | cytoplasm | - | PICST_40781 | -
SS0698 | ATN + H2O -> ATT | cytoplasm | - | PICST_34891 | -
SS0697 | ATT + H2O <-> UGC + UREA | cytoplasm | - | PICST_55822 | -
SS0753 | H2O + UGC -> CO2 + GLX + 2 NH3 | cytoplasm | - | PICST_43701 | -
SS0059 | ALA + GLX -> GLY + PYR | cytoplasm | - | PICST_44075 | -
SS0031 | ATP + HCO3 + UREA <-> ADP + H + PI + UREAC | cytoplasm | - | PICST_28452 | -
SS0020 | H2O + 3 H + UREAC -> 2 CO2 + 2 NH3 | cytoplasm | - | PICST_28452 | -
SS0683 | GSN + H2O -> GN + RIB | cytoplasm | - | PICST_60105 | -
SS0189 | ATP + RIB -> ADP + H + R5P | cytoplasm | - | PICST_75489 | -
SS0190 | RL5P <-> R5P | cytoplasm | - | PICST_76151 or PICST_57049 | -
SS0782 | R5P + URA <-> H2O + PURI5P | cytoplasm | - | PICST_84338 or PICST_63360 or PICST_58964 or PICST_46601 or PICST_33477 | -
SS0235 | H + NADH + RIBOL <-> NAD + RIB | cytoplasm | - | - | -
SS0728 | H2O + XMP -> PI + XTSN | cytoplasm | - | PICST_32593 or PICST_47650 | -
SS0729 | H2O + IMP -> INS + PI | cytoplasm | - | PICST_32593 or PICST_47650 | -
SS0665 | ATP + INS -> ADP + H + IMP | cytoplasm | - | - | -
SS0708 | GLN + H2O + PRPP -> GLU + PPI + PRAM | cytoplasm | - | PICST_78788 | -
SS0761 | OMP + PPI <-> OROA + PRPP | cytoplasm | - | PICST_90848 | -
SS0776 | PRPP + URA -> PPI + UMP | cytoplasm | - | PICST_47473 | -
SS0730 | H2O + UMP -> PI + URI | cytoplasm | - | PICST_32593 or PICST_47650 | -
SS0778 | ATP + URI -> ADP + H + UMP | cytoplasm | - | PICST_81319 | -
SS0775 | ATP + UMP <-> ADP + UDP | cytoplasm | - | PICST_90609 | -
SS0779 | GTP + URI -> GDP + H + UMP | cytoplasm | - | PICST_81319 | -
SS0755 | H2O + HYXN + NAD -> H + NADH + XAN | cytoplasm | - | - | -
SS0030 | DSAM + SPRMD -> 5MTA + H + SPRM | cytoplasm | - | PICST_84352 or PICST_40259 | -
SS0604 | H2O + O2 + SPRM -> APROA + H2O2 + SPRMD | cytoplasm | - | PICST_28515 | -
SS0227 | METTHF + NADP <-> METHF + NADPH | cytoplasm | - | PICST_80013 or PICST_88119 | -
SS0575 | METTHF + NAD -> METHF + NADH | cytoplasm | - | PICST_73792 | -
SS0576 | 2 H + METTHF + NADPH -> MTHF + NADP | cytoplasm | - | PICST_71674 or PICST_83803 | -
SS0039 | HCYS + MTHF -> MET + THF | cytoplasm | - | PICST_78051 | -
SS0773 | DUMP + METTHF -> DHF + DTMP | cytoplasm | - | PICST_37780 | -
SS0733 | DTMP + H2O -> DT + PI | cytoplasm | - | PICST_32593 or PICST_47650 | -
SS0676 | ATP + DT -> ADP + DTMP + H | cytoplasm | - | - | -
SS0771 | ATP + DTMP <-> ADP + DTDP | cytoplasm | - | PICST_53211 | -
SS0720 | ATP + DTDP <-> ADP + DTTP | cytoplasm | - | PICST_67856 | -
SS0797 | 3 H2O + H2S + 3 NADP <-> H2SO3 + 5 H + 3 NADPH | cytoplasm | - | PICST_83457 or PICST_67906 or PICST_67905 | -
SS0085 | AMA + ATP + H + NADPH -> AMASA + AMP + NADP + PPI | cytoplasm | - | PICST_68020 | -
SS0086 | AMA + ATP + H + NADH -> AMASA + AMP + NAD + PPI | cytoplasm | - | PICST_68020 | -
SS0637 | O2 + P5P <-> H2O2 + PL5P | cytoplasm | - | PICST_50793 | -
SS0217 | FDP + H2O -> F6P + PI | cytoplasm | - | PICST_51462 | -
SS0280 | ATP + F6P -> ADP + F26P + H | cytoplasm | - | PICST_85029 or PICST_66347 or PICST_57978 or PICST_68318 | -
SS0218 | F26P + H2O -> F6P + PI | cytoplasm | - | PICST_68318 | -
SS0281 | MAN6P <-> F6P | cytoplasm | - | PICST_72090 | -
SS0132 | O2 + TRP -> FKYN | cytoplasm | - | PICST_87443 | -
SS0126 | FKYN + H2O -> FOR + H + KYN | cytoplasm | - | PICST_66527 | -
SS0128 | H2O + KYN -> ALA + AN + H | cytoplasm | - | PICST_55542 | -
SS0129 | H + KYN + NADPH + O2 -> H2O + HKYN + NADP | cytoplasm | - | PICST_40545 | -
SS0127 | H2O + HKYN -> ALA + HAN | cytoplasm | - | PICST_55542 | -
SS0124 | HAN + O2 -> CMUSA + H | cytoplasm | - | PICST_76205 | -
SS0130 | CMUSA + H -> AMSA + CO2 | cytoplasm | - | - | -
SS0133 | AMSA + H2O + NAD -> AMUCO + 2 H + NADH | cytoplasm | - | - | -
SS0134 | AMUCO + H2O + H + NADPH -> AKA + NADP + NH3 | cytoplasm | - | - | -
SS0131 | CMUSA -> H2O + H + QULN | cytoplasm | - | - | -
SS0105 | CHOR -> PHEN | cytoplasm | - | PICST_73224 | -
SS0112 | NADP + PHEN -> 4HPP + CO2 + NADPH | cytoplasm | - | PICST_52223 | -
SS0113 | H + PHEN -> CO2 + H2O + PHPYR | cytoplasm | - | PICST_33690 | -
SS0561 | CHOR + GLN -> DECHOR + GLU | cytoplasm | - | PICST_74393 | -
SS0560 | DECHOR -> H + PABA + PYR | cytoplasm | - | PICST_42028 | -
SS0567 | AHHMP + PABA -> DHPT + H2O | cytoplasm | - | PICST_66087 | -
SS0568 | AHHMD + PABA -> DHPT + PPI | cytoplasm | - | PICST_66087 | -
SS0141 | NAD + QT <-> DQT + NADH | cytoplasm | - | PICST_30813 | -
SS0243 | CHIT + H2O -> AC + CHITO + H | cytoplasm | - | PICST_43807 | -
SS0318 | CHITO + H2O -> GLCN | cytoplasm | - | - | -
SS0194 | GLCN + NADP <-> GLCNA + H + NADPH | cytoplasm | - | PICST_37336 or PICST_31562 or PICST_43416 | -
SS0195 | GLACT + H2O <-> GLCN | cytoplasm | - | PICST_28583 | -
SS0196 | ATP + GLCN <-> ADP + D6PGC + H | cytoplasm | - | PICST_83065 | -
SS0186 | D6PGC + NADP -> CO2 + NADPH + RL5P | cytoplasm | - | PICST_69500 | -
SS0187 | RL5P <-> XUL5P | cytoplasm | - | PICST_50761 | -
SS0626 | RL5P -> DB4P + FOR + H | cytoplasm | - | PICST_65046 | -
SS0631 | 4R5AU + DB4P -> D8RL + 2 H2O + PI | cytoplasm | - | PICST_40556 | -
SS0632 | 2 D8RL -> 4R5AU + RIBFLAV | cytoplasm | - | PICST_51333 | -
SS0630 | ATP + RIBFLAV -> ADP + FMN + H | cytoplasm | - | PICST_50354 | -
SS0628 | ATP + FMN + H -> FAD + PPI | cytoplasm | - | PICST_40011 | -
SS0076 | GLN + H2O -> GLU + NH3 | cytoplasm | - | PICST_32591 | -
SS0757 | 2 ATP + GLN + H2O + HCO3 -> 2 ADP + CAP + GLU + 2 H + PI | cytoplasm | - | PICST_90563 or (PICST_50410 and PICST_28533) | -
SS0758 | ASP + CAP -> CAASP + H + PI | cytoplasm | - | PICST_90563 or (PICST_50410 and PICST_28533) | -
SS0759 | DOROA + H2O <-> CAASP + H | cytoplasm | - | PICST_32048 | -
SS0765 | ATP + GLN + H2O + UTP -> ADP + CTP + GLU + 2 H + PI | cytoplasm | - | PICST_78143 | -
SS0674 | CTP + TRDRD -> DCTP + H2O + TRDOX | cytoplasm | - | PICST_88527 | -
SS0723 | ATP + DCDP <-> ADP + DCTP | cytoplasm | - | PICST_67856 | -
SS0774 | H + NADPH + TRDOX -> NADP + TRDRD | cytoplasm | - | PICST_59792 | -
SS0672 | ATP + TRDRD -> DATP + H2O + TRDOX | cytoplasm | - | PICST_88527 | -
SS0673 | GTP + TRDRD -> DGTP + H2O + TRDOX | cytoplasm | - | PICST_88527 | -
SS0721 | ATP + DGDP <-> ADP + DGTP | cytoplasm | - | PICST_67856 | -
SS0675 | TRDRD + UTP -> DUTP + H2O + TRDOX | cytoplasm | - | PICST_88527 | -
SS0722 | ATP + DUDP <-> ADP + DUTP | cytoplasm | - | PICST_67856 | -
SS0772 | DUTP + H2O -> DUMP + H + PPI | cytoplasm | - | PICST_69362 | -
SS0727 | DUMP + H2O -> DU + PI | cytoplasm | - | PICST_32593 or PICST_47650 | -
SS0703 | ATP + DU -> ADP + DUMP + H | cytoplasm | - | - | -
SS0769 | DCMP + H2O + H <-> DUMP + NH3 | cytoplasm | - | PICST_34441 | -
SS0777 | ATP + DUMP <-> ADP + DUDP | cytoplasm | - | PICST_90609 | -
SS0749 | ADP + TRDRD -> DADP + H2O + TRDOX | cytoplasm | - | ((PICST_29856 and PICST_70259) and PICST_39568) or ((PICST_75662 and PICST_70259) and PICST_39568) | -
SS0750 | GDP + TRDRD -> DGDP + H2O + TRDOX | cytoplasm | - | ((PICST_29856 and PICST_70259) and PICST_39568) or ((PICST_75662 and PICST_70259) and PICST_39568) | -
SS0707 | ATP + DGMP <-> ADP + DGDP | cytoplasm | - | PICST_72675 | -
SS0751 | CDP + TRDRD -> DCDP + H2O + TRDOX | cytoplasm | - | ((PICST_29856 and PICST_70259) and PICST_39568) or ((PICST_75662 and PICST_70259) and PICST_39568) | -
SS0768 | ATP + DCMP <-> ADP + DCDP | cytoplasm | - | PICST_90609 | -
SS0752 | TRDRD + UDP -> DUDP + H2O + TRDOX | cytoplasm | - | ((PICST_29856 and PICST_70259) and PICST_39568) or ((PICST_75662 and PICST_70259) and PICST_39568) | -
SS0795 | PAPS + TRDRD -> H2SO3 + 2 H + PAP + TRDOX | cytoplasm | - | PICST_49723 | -
SS0792 | H2O + PAP -> AMP + PI | cytoplasm | - | PICST_47423 | -
SS0719 | ATP + CDP <-> ADP + CTP | cytoplasm | - | PICST_67856 | -
SS0739 | CTP + H2O -> CDP + H + PI | cytoplasm | - | PICST_75213 | -
SS0714 | CDP + H2O -> CMP + H + PI | cytoplasm | - | PICST_75213 | -
SS0767 | ATP + CMP <-> ADP + CDP | cytoplasm | - | PICST_90609 | -
SS0828 | CTP + MVL -> CDP + H + PMVL | cytoplasm | - | PICST_40742 | -
SS0831 | ATP + PMVL -> ADP + PPMVL | cytoplasm | - | PICST_52257 | -
SS0821 | ATP + PPMVL -> ADP + CO2 + IPPP + PI | cytoplasm | - | PICST_90752 | -
SS0820 | DMPP + IPPP -> GPP + PPI | cytoplasm | - | PICST_46658 or PICST_89338 | -
SS0824 | GPP + IPPP -> FPP + PPI | cytoplasm | - | PICST_46658 or PICST_89338 | -
SS0555 | 2 FPP + H + NADPH -> NADP + 2 PPI + SQL | cytoplasm | - | PICST_83429 | -
SS0554 | H + NADPH + O2 + SQL -> H2O + NADP + S23E | cytoplasm | - | PICST_75910 | -
SS0552 | S23E -> LNST | cytoplasm | - | PICST_77382 | -
SS0551 | 2 H + LNST + 3 NADPH + 3 O2 -> FOR + 4 H2O + IGST + 3 NADP | cytoplasm | - | PICST_63421 | -
SS0539 | H + IGST + NADPH -> DMZYMST + NADP | cytoplasm | - | PICST_36016 | -
SS0543 | DMZYMST + 3 H + 3 NADPH + 3 O2 -> 4 H2O + IMZYMST + 3 NADP | cytoplasm | - | PICST_78360 or PICST_74706 | -
SS0544 | IMZYMST + NAD -> CO2 + H + IIMZYMST + NADH | cytoplasm | - | PICST_71224 | -
SS0545 | H + IIMZYMST + NADPH -> MZYMST + NADP | cytoplasm | - | PICST_61325 | -
SS0546 | 3 H + MZYMST + 3 NADPH + 3 O2 -> 4 H2O + IZYMST + 3 NADP | cytoplasm | - | PICST_78360 or PICST_74706 | -
SS0547 | IZYMST + NAD -> CO2 + H + IIZYMST + NADH | cytoplasm | - | PICST_71224 | -
SS0548 | H + IIZYMST + NADPH -> NADP + ZYMST | cytoplasm | - | PICST_61325 | -
SS0553 | SAM + ZYMST -> FEST + H + SAH | cytoplasm | - | PICST_80971 | -
SS0550 | FEST -> EPST | cytoplasm | - | PICST_73274 | -
SS0549 | EPST + H + NADPH + O2 -> ERTROL + 2 H2O + NADP | cytoplasm | - | PICST_28450 | -
SS0540 | ERTROL + H + NADPH + O2 -> ERTEOL + 2 H2O + NADP | cytoplasm | - | PICST_73043 | -
SS0542 | ERTEOL + H + NADPH -> ERGOST + NADP | cytoplasm | - | PICST_29811 | -
SS0541 | ERTROL + H + NADH + O2 -> ERTEOL + 2 H2O + NAD | cytoplasm | - | PICST_73043 | -
SS0822 | FPP + IPPP -> GGDP + PPI | cytoplasm | - | PICST_46658 or (PICST_32799 and PICST_55783) | -
SS0823 | GGDP + IPPP -> PENDP + PPI | cytoplasm | - | PICST_29164 or PICST_41956 | -
SS0826 | IPPP <-> DMPP | cytoplasm | - | PICST_68990 | -
SS0783 | ASP + ATP + GLN + H2O -> AMP + ASN + GLU + H + PPI | cytoplasm | - | PICST_83540 | -
SS0784 | ASN + H2O -> ASP + NH3 | cytoplasm | - | PICST_39982 or PICST_30946 | -
SS0062 | ASP + ATP -> ADP + BASP | cytoplasm | - | PICST_69242 | -
SS0061 | BASP + H + NADPH -> ASPSA + NADP + PI | cytoplasm | - | PICST_89195 | -
SS0067 | ASPSA + H + NADH -> HSER + NAD | cytoplasm | - | PICST_57619 | -
SS0069 | ATP + HSER -> ADP + H + PHSER | cytoplasm | - | PICST_85224 | -
SS0072 | H2O + PHSER -> PI + THR | cytoplasm | - | PICST_65754 | -
SS0068 | ASPSA + H + NADPH -> HSER + NADP | cytoplasm | - | PICST_57619 | -
SS0601 | ASP + H -> BALA + CO2 | cytoplasm | - | - | -
SS0255 | H2O + NADP + SUCCSAL -> 2 H + NADPH + SUCC | cytoplasm | - | PICST_40468 or PICST_57266 | -
SS0043 | CYS + SUCCHOMO -> H + LLCT + SUCC | cytoplasm | - | PICST_36608 or PICST_59680 | -
SS0785 | H2O + LLCT -> CYS + NH3 + OBUT | cytoplasm | - | PICST_77247 | -
SS0786 | H2O + LLCT -> HCYS + NH3 + PYR | cytoplasm | - | PICST_54505 | -
SS0037 | HCYS + SAM -> H + MET + SAH | cytoplasm | - | PICST_30270 | -
SS0063 | HCYS + SER -> H2O + LLCT | cytoplasm | - | PICST_77227 | -
SS0492 | H + SER -> CO2 + ETHAM | cytoplasm | - | PICST_62095 | -
SS0516 | ATP + ETHAM -> ADP + H + PETHM | cytoplasm | - | PICST_59919 | -
SS0095 | CGLY + H2O -> CYS + GLY | cytoplasm | - | PICST_31787 | -
SS0004 | GLUGSAL + H2O + NADP -> GLU + 2 H + NADPH | mitochondria | - | PICST_55391 | -
SS0002 | GLU + PYR -> AKG + ALA | mitochondria | - | PICST_70108 | -
SS0007 | AKG + ASP <-> GLU + OAA | mitochondria | - | PICST_51039 or PICST_80440 | -
SS0016 | ACCOA + GLU -> COA + H + NAGLU | mitochondria | - | PICST_60752 | -
SS0014 | ATP + NAGLU -> ADP + NAGLUP | mitochondria | - | PICST_55623 | -
SS0019 | H + NADPH + NAGLUP -> NADP + NAGLUS + PI | mitochondria | - | PICST_55623 | -
SS0017 | GLU + NAGLUS -> AKG + NAORN | mitochondria | - | PICST_52948 | -
SS0119 | AKG + TYR <-> 4HPP + GLU | mitochondria | - | PICST_51039 or PICST_80440 | -
SS0028 | GLU + NAORN -> NAGLU + ORN | mitochondria | - | PICST_60752 | -
SS0144 | AKG + VAL <-> GLU + OMVAL | mitochondria | - | PICST_34985 | -
SS0151 | 4MOP + GLU <-> AKG + LEU | mitochondria | - | PICST_34985 | -
SS0157 | AKG + ILE <-> 3MOP + GLU | mitochondria | - | PICST_34985 | -
SS0266 | AKG + COA + NAD -> CO2 + NADH + SUCCOA | mitochondria | - | PICST_79721 and PICST_68297 and PICST_69303 | -
SS0060 | GLY + H + SUCCOA -> ALAV + CO2 + COA | mitochondria | - | PICST_89623 | -
SS0162 | ACTAC + SUCCOA <-> AACCOA + SUCC | mitochondria | - | PICST_33142 | -
SS0267 | ATP + COA + SUCC <-> ADP + PI + SUCCOA | mitochondria | - | PICST_69303 and PICST_66961 | -
SS0268 | FAD + SUCC <-> FADH2 + FUM | mitochondria | - | PICST_66251 and PICST_50416 and PICST_35527 and PICST_90476 | -
SS0270 | FUM + H2O -> MAL | mitochondria | - | PICST_85745 or PICST_74587 | -
SS0272 | MAL + NAD <-> H + NADH + OAA | mitochondria | - | PICST_40132 or PICST_66451 or PICST_78343 | -
SS0248 | H2O + OAA + PPCOA -> COA + H + MCIT | mitochondria | - | PICST_85554 | -
SS0246 | MCIT <-> MICIT | mitochondria | - | PICST_43263 | -
SS0247 | MICIT -> PYR + SUCC | mitochondria | - | PICST_62080 | -
SS0152 | H + OBUT + PYR -> ABUT + CO2 | mitochondria | - | PICST_44973 and PICST_80460 | -
SS0154 | ABUT + H + NADPH -> DHMP + NADP | mitochondria | - | PICST_78299 | -
SS0153 | DHMP -> 3MOP + H2O | mitochondria | - | PICST_75802 | -
SS0216 | COA + NAD + PYR -> ACCOA + CO2 + NADH | mitochondria | - | (PICST_80322 and PICST_68238) and (PICST_81177 or PICST_82614) and PICST_36951 | -
SS0261 | ACCOA + H2O + OAA -> CIT + COA + H | mitochondria | - | PICST_85554 | -
SS0262 | CIT <-> ICIT | mitochondria | - | PICST_85181 or PICST_90724 | -
SS0264 | ICIT + NADP -> AKG + CO2 + NADPH | mitochondria | - | PICST_43870 or PICST_72104 | -
SS0276 | ACCOA + AKG + H2O -> COA + HCIT + H | mitochondria | - | PICST_28701 or PICST_89386 | -
SS0094 | HCIT <-> H2O + HACN | mitochondria | - | PICST_43263 | -
SS0087 | H2O + HACN <-> HICIT | mitochondria | - | PICST_88705 | -
SS0088 | HICIT + NAD <-> H + NADH + OXAG | mitochondria | - | PICST_50442 | -
SS0092 | H + OXAG <-> CO2 + OAP | mitochondria | - | - | -
SS0265 | ICIT + NAD -> AKG + CO2 + NADH | mitochondria | - | PICST_42313 or PICST_91057 | -
SS0310 | ACCOA + H2O + OMVAL -> COA + H + IPPMAL | mitochondria | - | PICST_68770 | -
SS0343 | 2 ACCOA -> AACCOA + COA | mitochondria | - | PICST_31707 | -
SS0345 | ACCOA + ATP + HCO3 <-> ADP + H + MALCOA + PI | mitochondria | - | PICST_81158 | -
SS0348 | ACP + MALCOA <-> COA + MALACP | mitochondria | - | PICST_65214 | -
SS0392 | C120ACP + 3 H + MALACP + 2 NADPH -> ACP + C140ACP + CO2 + H2O + 2 NADP | mitochondria | - | PICST_64208 | -
SS0347 | ACCOA + ACP <-> ACACP + COA | mitochondria | - | PICST_85125 and PICST_80966 | -
SS0430 | ACACP + 9 H + 3 MALACP + 6 NADPH -> 3 ACP + C80ACP + 3 CO2 + 3 H2O + 6 NADP | mitochondria | - | PICST_64208 | -
SS0350 | ACP + PPCOA <-> COA + PPACP | mitochondria | - | PICST_85125 and PICST_80966 | -
SS0400 | 21 H + 7 MALACP + 14 NADPH + PPACP -> 7 ACP + C170ACP + 7 CO2 + 7 H2O + 14 NADP | mitochondria | - | PICST_64208 | -
SS0438 | ACP + MALCOA <-> COA + MALACP | mitochondria | - | PICST_65214 | -
SS0395 | C140ACP + 3 H + MALACP + 2 NADPH -> ACP + C160ACP + CO2 + H2O + 2 NADP | mitochondria | - | PICST_64208 | -
SS0407 | C160ACP + 3 H + MALACP + 2 NADPH -> ACP + C180ACP + CO2 + H2O + 2 NADP | mitochondria | - | PICST_64208 | -
SS0416 | C180ACP + 3 H + MALACP + 2 NADPH -> ACP + C200ACP + CO2 + H2O + 2 NADP | mitochondria | - | PICST_64208 | -
SS0421 | C200ACP + 3 H + MALACP + 2 NADPH -> ACP + C220ACP + CO2 + H2O + 2 NADP | mitochondria | - | PICST_64208 | -
SS0424 | C220ACP + 3 H + MALACP + 2 NADPH -> ACP + C240ACP + CO2 + H2O + 2 NADP | mitochondria | - | PICST_64208 | -
SS0427 | C240ACP + 3 H + MALACP + 2 NADPH -> ACP + C260ACP + CO2 + H2O + 2 NADP | mitochondria | - | PICST_64208 | -
SS0419 | C180ACP + 8 H + MALACP + 7 NADPH + 5 O2 -> ACP + C205ACP + CO2 + 11 H2O + 7 NADP | mitochondria | - | PICST_64208 | -
SS0410 | C160ACP + 4 H + MALACP + 3 NADPH + O2 -> ACP + C181ACP + CO2 + 3 H2O + 3 NADP | mitochondria | - | PICST_64208 | -
SS0412 | C160ACP + 5 H + MALACP + 4 NADPH + 2 O2 -> ACP + C182ACP + CO2 + 5 H2O + 4 NADP | mitochondria | - | PICST_64208 | -
SS0414 | C160ACP + 6 H + MALACP + 5 NADPH + 3 O2 -> ACP + C183ACP + CO2 + 7 H2O + 5 NADP | mitochondria | - | PICST_64208 | -
SS0398 | C140ACP + 4 H + MALACP + 3 NADPH + O2 -> ACP + C161ACP + CO2 + 3 H2O + 3 NADP | mitochondria | - | PICST_64208 | -
SS0404 | 22 H + 7 MALACP + 15 NADPH + O2 + PPACP -> 7 ACP + C171ACP + 7 CO2 + 9 H2O + 15 NADP | mitochondria | - | PICST_64208 | -
SS0434 | C80ACP + 3 H + MALACP + 2 NADPH -> ACP + C100ACP + CO2 + H2O + 2 NADP | mitochondria | - | PICST_64208 | -
SS0435 | C100ACP + 3 H + MALACP + 2 NADPH -> ACP + C120ACP + CO2 + H2O + 2 NADP | mitochondria | - | PICST_64208 | -
SS0441 | ACACP + 6 H + 2 MALACP + 4 NADPH -> 2 ACP + C60ACP + 2 CO2 + 2 H2O + 4 NADP | mitochondria | - | PICST_64208 | -
SS0403 | C170ACP + H + NADPH + O2 -> ACP + C171ACP + CO2 + 2 H2O + NADP | mitochondria | - | PICST_64208 | -
SS0253 | H + 2 PYR -> ALAC + CO2 | mitochondria | - | PICST_44973 and PICST_80460 | -
SS0598 | ALAC + H + NADPH -> DHMB + NADP | mitochondria | - | PICST_78299 | -
SS0599 | DHMB -> H2O + OMVAL | mitochondria | - | PICST_75802 | -
SS0174 | COA + NAD + OMVAL <-> H + IBCOA + NADH | mitochondria | - | PICST_79721 and PICST_68297 and PICST_69303 | -
SS0275 | Q + SUCC <-> FUM + QH2 | mitochondria | - | PICST_66251 and PICST_50416 and PICST_35527 and PICST_90476 | -
SS0802 | 0.5 O2 + QH2 -> H2O + Q | mitochondria | - | PICST_67332 | -
SS0274 | FADH2 + Q -> FAD + QH2 | mitochondria | - | PICST_66251 and PICST_50416 and PICST_35527 and PICST_90476 | -
SS0807 | H + NADH + Q -> NAD + QH2 | mitochondria | - | PICST_66598 | -
SS0808 | H + NADPH + Q -> NADP + QH2 | mitochondria | - | PICST_44171 or PICST_53084 or PICST_74654 or PICST_84928 | -
SS0273 | MAL + NAD -> CO2 + NADH + PYR | mitochondria | - | PICST_89732 | -
SS0006 | ACAR + COA -> ACCOA + CAR | mitochondria | - | PICST_34304 | -
SS0011 | GLUGSAL <-> H2O + H + P5C | mitochondria | - | - | -
SS0013 | NAD + PRO -> 2 H + NADH + P5C | mitochondria | - | PICST_84147 | -
SS0018 | H + SAM -> CO2 + DSAM | cytoplasm | - | PICST_85160 | -
SS0032 | AGM + H2O -> PTRSC + UREA | cytoplasm | - | PICST_32515 or PICST_55948 | -
SS0033 | ABUTN + H2O + NAD -> GABA + 2 H + NADH | mitochondria | - | PICST_28221 or PICST_44169 or PICST_29563 | -
SS0035 | H2O + SAH -> ADN + HCYS | cytoplasm | - | PICST_76463 | -
SS0684 | ADN + H2O -> AD + RIB | cytoplasm | - | PICST_60105 | -
SS0686 | ADN + H2O + H -> INS + NH3 | cytoplasm | - | PICST_59156 | -
SS0690 | ADN + ATP -> ADP + AMP + H | cytoplasm | - | PICST_57331 | -
SS0041 | LCYST -> CO2 + TAUR | cytoplasm | - | PICST_40180 | -
SS0058 | SER + THF <-> GLY + H2O + METTHF | mitochondria | - | PICST_78806 | -
SS0064 | GLY + H + LPAM <-> ALPRO + CO2 | mitochondria | - | PICST_75631 and PICST_83560 and PICST_36951 | -
SS0065 | ALPRO + THF -> DHLAM + METTHF + NH3 | mitochondria | - | PICST_75631 and PICST_83560 and PICST_36951 | -
SS0066 | DHLAM + NAD <-> H + LPAM + NADH | mitochondria | - | PICST_75631 and PICST_83560 and PICST_36951 | -
SS0574 | METTHF + NADP <-> METHF + NADPH | mitochondria | - | PICST_80013 | -
SS0573 | H2O + METHF <-> 10FTHF + H | mitochondria | - | PICST_80013 | -
SS0578 | H2O + METHF -> 5FTHF + H | mitochondria | - | PICST_83560 | -
SS0581 | 5FTHF + ATP -> ADP + METHF + PI | mitochondria | - | PICST_36098 | -
SS0102 | H2O + PAD -> NH3 + PAC | cytoplasm | - | PICST_47832 or PICST_88820 or PICST_48268 or PICST_43525 or PICST_87495 | -
SS0125 | 2 H2O2 -> 2 H2O + O2 | cytoplasm | - | PICST_40324 | -
SS0146 | CBHCAP <-> H2O + PPMAL | cytoplasm | - | PICST_68659 | -
SS0147 | CBHCAP + NAD -> H + NADH + OICAP | cytoplasm | - | PICST_68561 | -
SS0148 | H + OICAP -> 4MOP + CO2 | cytoplasm | - | PICST_84005 | -
SS0149 | H + OICAP -> 4MOP + CO2 | mitochondria | - | PICST_34985 | -
SS0167 | 4MOP + COA + NAD <-> H + IVCOA + NADH | mitochondria | - | PICST_79721 and PICST_68297 and PICST_69303 | -
SS0155 | THR -> NH3 + OBUT | mitochondria | - | PICST_83915 | -
SS0165 | FAD + H + IVCOA <-> FADH2 + MCCOA | cytoplasm | - | PICST_33103 | -
SS0163 | ATP + HCO3 + MCCOA <-> ADP + 2 H + MGCOA + PI | cytoplasm | - | PICST_28452 | -
SS0160 | H2O + MGCOA <-> H3MCOA | cytoplasm | - | PICST_30193 or PICST_32846 | -
SS0825 | COA + MVL + 2 NADP <-> H3MCOA + 2 H + 2 NADPH | cytoplasm | - | PICST_72872 | -
SS0170 | FAD + H + IBCOA <-> FADH2 + MECOA | cytoplasm | - | PICST_33103 | -
SS0173 | H2O + MECOA <-> HIBCOA | cytoplasm | - | PICST_30193 or PICST_32846 | -
SS0171 | H2O + HIBCOA <-> COA + HIBUT + H | cytoplasm | - | PICST_30193 or PICST_32846 | -
SS0172 | HIBUT + NAD <-> 2MOP + H + NADH | mitochondria | - | PICST_35865 | -
SS0175 | 2MOP + COA + NAD -> CO2 + NADH + PPCOA | mitochondria | - | PICST_80168 | -
SS0180 | H + LXUL + NADH <-> LAOL + NAD | cytoplasm | - | - | -
SS0182 | NAD + RIBOL -> H + NADH + RL | cytoplasm | - | PICST_36953 or PICST_53846 or PICST_80053 | -
SS0181 | ATP + RL -> ADP + H + RL5P | cytoplasm | - | PICST_86603 | -
SS0249 | AOL + NAD <-> H + NADH + RL | cytoplasm | - | PICST_65696 | -
SS0250 | AOL + NADP <-> H + NADPH + RL | cytoplasm | - | PICST_65696 | -
SS0183 | NADP + RIBOL -> H + NADPH + RL | cytoplasm | - | - | -
SS0204 | 2PG <-> 3PG | cytoplasm | - | PICST_34127 or PICST_48292 or PICST_70394 or PICST_89865 | -
SS0054 | 3PG + NAD -> H + NADH + PHP | cytoplasm | - | PICST_87754 | -
SS0210 | ACAL + H2O + NAD -> AC + 2 H + NADH | mitochondria | - | PICST_28221 | -
SS0214 | AC + ATP + COA -> ACCOA + AMP + PPI | mitochondria | - | PICST_79135 or PICST_89873 | -
SS0212 | ACAL + H2O + NADP -> AC + 2 H + NADPH | mitochondria | - | PICST_44169 or PICST_60847 | -
SS0224 | ICIT -> GLX + SUCC | cytoplasm | - | PICST_62080 | -
SS0226 | FRMD + H2O -> FOR + NH3 | cytoplasm | - | PICST_28914 | -
SS0230 | H + LXUL + NADH <-> NAD + XOL | cytoplasm | - | - | -
SS0177 | NAD + XOL <-> H + NADH + XUL | cytoplasm | - | PICST_86924 | -
SS0178 | ATP + XUL -> ADP + H + XUL5P | cytoplasm | - | PICST_68734 | -
SS0179 | H + NADH + XUL -> AOL + NAD | cytoplasm | - | PICST_34292 | -
SS0233 | ARAB + H + NADPH -> AOL + NADP | cytoplasm | - | PICST_48452 or PICST_48294 | -
SS0234 | H + LARAB + NADPH -> LAOL + NADP | cytoplasm | - | PICST_59568 or PICST_31498 or PICST_32538 | -
SS0236 | H2O + MALTR -> GLC + MLT | cytoplasm | - | PICST_62666 | -
SS0197 | ATP + GLC -> ADP + G6P + H | cytoplasm | - | PICST_32526 or PICST_73701 or PICST_85453 | -
SS0184 | G6P + NADP -> D6PGL + H + NADPH | cytoplasm | - | PICST_85065 | -
SS0185 | D6PGL + H2O -> D6PGC + H | cytoplasm | - | PICST_60598 or PICST_82104 | -
SS0207 | G6P <-> G1P | cytoplasm | - | PICST_77218 or PICST_91072 | -
SS0176 | G1P + H + UTP <-> PPI + UDPG | cytoplasm | - | PICST_40866 | -
SS0220 | UDPG <-> UDPGAL | cytoplasm | - | PICST_76750 | -
SS0291 | GAL1P + UDPG <-> G1P + UDPGAL | cytoplasm | - | PICST_57493 | -
SS0327 | UDPG -> GLYCOGEN + H + UDP | cytoplasm | - | PICST_81231 | -
SS0334 | GLYCOGEN + H2O -> GLC | cytoplasm | - | PICST_28187 or PICST_30325 or PICST_33726 or PICST_74319 | -
SS0335 | GLYCOGEN + PI -> G1P | cytoplasm | - | PICST_72279 | -
SS0328 | G6P + UDPG -> H + TRE6P + UDP | cytoplasm | - | PICST_41330 and PICST_60441 | -
SS0329 | H2O + TRE6P -> PI + TRE | cytoplasm | - | PICST_79118 | -
SS0337 | H2O + TRE -> 2 GLC | cytoplasm | - | PICST_64968 or PICST_80169 | -
SS0330 | UDPG -> 13GLUCAN + H + UDP | cytoplasm | - | PICST_38184 or PICST_43247 or (PICST_67249 and PICST_86938) | -
SS0333 | 13GLUCAN + H2O -> GLC | cytoplasm | - | PICST_28554 or PICST_57025 or PICST_57399 or PICST_61452 or PICST_74722 or PICST_78873 or PICST_89695 | -
SS0340 | H2O + UDPG -> GLUN + H + UDP | cytoplasm | - | PICST_81231 | -
SS0339 | GLUN -> GLYCOGEN + H2O | cytoplasm | - | PICST_88710 | -
SS0292 | G6P -> MI3P | cytoplasm | - | PICST_29246 | -
SS0500 | H2O + MI3P -> MYOI + PI | cytoplasm | - | PICST_63274 | -
SS0290 | H2O + MLT -> 2 GLC | cytoplasm | - | PICST_29292 or PICST_42120 or PICST_56703 or PICST_85073 or PICST_60352 or PICST_78743 | -
SS0244 | CHIT + H2O -> AC + CHITO + H | extracellular | - | PICST_43807 | -
SS0319 | CHITO + H2O -> GLCN | extracellular | - | - | -
SS0252 | FALD + H2O + NAD -> FOR + 2 H + NADH | cytoplasm | - | PICST_38880 | -
SS0258 | ACAL + H + NADH -> ETH + NAD | mitochondria | - | PICST_88760 | -
SS0263 | ICIT + NADP -> AKG + CO2 + NADPH | cytoplasm | - | PICST_43870 | -
SS0279 | FOR + NAD -> CO2 + NADH | mitochondria | - | PICST_33765 or PICST_91526 | -
SS0282 | MAN1P <-> MAN6P | cytoplasm | - | PICST_77262 | -
SS0283 | GTP + H + MAN1P -> GDPMAN + PPI | cytoplasm | - | PICST_74665 | -
SS0331 | DOLP + GDPMAN -> DOLMANP + GDP | cytoplasm | - | PICST_87591 | -
SS0332 | DOLMANP -> DOLP + H + MANNAN | cytoplasm | - | PICST_70572 or PICST_53466 or PICST_72313 or PICST_90238 | -
SS0317 | H2O + MANNAN -> MAN | cytoplasm | - | PICST_84949 | -
SS0221 | ATP + MAN -> ADP + H + MAN6P | cytoplasm | - | PICST_32526 or PICST_73701 or PICST_85453 | -
SS0285 | MNT + NAD -> FRU + H + NADH | cytoplasm | - | PICST_31047 | -
SS0222 | ATP + FRU -> ADP + F6P + H | cytoplasm | - | PICST_32526 or PICST_73701 or PICST_85453 | -
SS0286 | NAD + SOT -> FRU + H + NADH | cytoplasm | - | PICST_40172 | -
SS0289 | H2O + LACT -> GLAC + GLC | cytoplasm | - | PICST_30036 | -
SS0287 | GLAC + H + NADPH <-> GALOL + NADP | cytoplasm | - | PICST_63050 or PICST_31015 or PICST_88249 | -
SS0288 | ATP + GLAC -> ADP + GAL1P + H | cytoplasm | - | PICST_82625 | -
SS0301 | RMN <-> RMF | cytoplasm | - | - | -
SS0302 | NAD + RMF <-> H + NADH + RML | cytoplasm | - | PICST_50944 | -
SS0303 | H2O + RML -> RNN | cytoplasm | - | PICST_63908 | -
SS0304 | RNN -> H2O + KDR | cytoplasm | - | PICST_54013 | -
SS0320 | 2 CHIT + H2O -> CHIB | extracellular | - | PICST_91537 or PICST_31390 or PICST_48142 or PICST_68871 | -
SS0321 | CHIT + H2O -> NAG | extracellular | - | PICST_91537 or PICST_31390 or PICST_48142 or PICST_68871 | -
SS0322 | XYLAN -> XYL | extracellular | - | PICST_32530 or PICST_35732 | -
SS0323 | XYLAN -> XYL | cytoplasm | - | PICST_32530 or PICST_35732 | -
SS0228 | H + NADPH + XYL -> NADP + XOL | cytoplasm | - | PICST_89614 | -
SS0229 | H + NADH + XYL -> NAD + XOL | cytoplasm | - | PICST_89614 | -
SS0325 | 6 CELLU + 3 H2O -> CELLOB + CELLOT + GLC | extracellular | - | - | -
SS0341 | CELLOB + H2O -> 2 GLC | extracellular | - | PICST_1541 or PICST_34123 or PICST_41452 or PICST_51227 or PICST_61725 or PICST_89784 or PICST_37797 or PICST_65767 | -
SS0324 | CELLOT + H2O -> CELLOB + GLC | extracellular | - | - | -
SS0326 | CELLU -> 13GLUCAN | extracellular | - | PICST_39160 or PICST_39320 or PICST_66312 | -
SS0338 | 13GLUCAN + H2O -> GLC | extracellular | - | PICST_28554 or PICST_57025 or PICST_57399 or PICST_61452 or PICST_74722 or PICST_78873 or PICST_89695 | -
SS0336 | H2O + SUC -> FRU + GLC | cytoplasm | - | PICST_29292 or PICST_42120 or PICST_56703 or PICST_85073 | -
SS0480 | FAD + GL3P -> DHAP + FADH2 | mitochondria | - | PICST_68764 or PICST_41267 | -
SS0502 | CTP + H + 0.01 PA <-> 0.01 CDPDG + PPI | mitochondria | - | PICST_78259 | -
SS0052 | 0.01 CDPDG + SER <-> CMP + H + 0.01 PS | mitochondria | - | PICST_51913 | -
SS0504 | H + 0.01 PS -> CO2 + 0.01 PE | mitochondria | - | PICST_32693 | -
SS0490 | 0.01 CDPDG + 0.01 PG -> 0.01 CL + CMP + H | mitochondria | - | PICST_52642 | -
SS0513 | 0.01 CDPDG + GL3P <-> CMP + H + 0.01 PGP | mitochondria | - | PICST_63914 | -
SS0491 | H2O + PGP -> PG + PI | mitochondria | - | PICST_60679 | -
SS0512 | H2O + 0.01 PGP -> 0.01 PG + PI | mitochondria | - | - | -
SS0556 | AONA + SAM -> DANNA + SAMOB | cytoplasm | - | PICST_38592 or PICST_38281 | -
SS0558 | ATP + CO2 + DANNA -> ADP + DTB + 3 H + PI | cytoplasm | - | PICST_85593 | -
SS0557 | DTB + S <-> BT + 2 H | cytoplasm | - | PICST_30955 | -
SS0559 | ATP + BT + H -> BTAMP + PPI | cytoplasm | - | PICST_69676 | -
SS0570 | GTP + H2O -> AHTD + FOR + H | cytoplasm | - | PICST_34960 | -
SS0562 | AHTD + 3 H2O -> DHP + 2 H + 3 PI | cytoplasm | - | PICST_43722 or PICST_82654 | -
SS0566 | DHP -> AHHMP + GLAL + H | cytoplasm | - | PICST_66087 | -
SS0571 | AHHMP + ATP -> AHHMD + AMP + H | cytoplasm | - | PICST_66087 | -
SS0583 | AHTD + H2O -> DHPP + PPI | cytoplasm | - | PICST_47969 or PICST_51012 or PICST_85287 or PICST_53653 or PICST_50344 or PICST_15102 or PICST_51353 or PICST_82790 | -
SS0584 | DHPP + H2O -> DHP + H + PI | cytoplasm | - | PICST_47969 or PICST_51012 or PICST_85287 or PICST_53653 or PICST_50344 or PICST_15102 or PICST_51353 or PICST_82790 | -
SS0580 | 5FTHF + ATP -> ADP + METHF + PI | cytoplasm | - | PICST_36098 | -
SS0582 | ATP + FOR + THF -> 10FTHF + ADP + PI | mitochondria | - | PICST_80013 | -
SS0585 | H2O + NAD -> ADPRIB + H + NICD | cytoplasm | - | - | -
SS0586 | H2O + NAD -> ADPRIB + H + NICD | mitochondria | - | - | -
SS0587 | H2O + NICD <-> NH3 + NICA | mitochondria | - | - | -
SS0589 | ATP + RNAM -> ADP + H + NMN | cytoplasm | - | PICST_68496 | -
SS0594 | ATP + H + NMN -> NAD + PPI | cytoplasm | - | PICST_86133 | -
SS0590 | ATP + NAD -> ADP + H + NADP | cytoplasm | - | PICST_53028 or PICST_87580 | -
SS0606 | AKP + H + NADPH -> NADP + PANT | mitochondria | - | PICST_54699 | -
SS0621 | 3 O2 + 2 PPHG -> 6 H2O + 2 PPP | mitochondria | - | PICST_55152 | -
SS0619 | FE2 + PPP -> 2 H + PHEME | mitochondria | - | PICST_36859 | -
SS0618 | FPP + H2O + PHEME -> HEMEO + PPI | mitochondria | - | PICST_47531 | -
SS0620 | HEMEO + NADH + O2 -> H2O + HEMEA + NAD | mitochondria | - | PICST_84097 | -
SS0624 | 2 ALAV -> 2 H2O + H + PBG | cytoplasm | - | PICST_54024 | -
SS0617 | H2O + 4 PBG -> HMB + 4 NH3 | cytoplasm | - | PICST_47071 | -
SS0616 | HMB -> H2O + UPRG | cytoplasm | - | PICST_59732 | -
SS0614 | 4 H + UPRG -> 4 CO2 + CPP | cytoplasm | - | PICST_46716 | -
SS0613 | CPP + 2 H + O2 -> 2 CO2 + 2 H2O + PPHG | cytoplasm | - | PICST_64368 | -
SS0615 | 2 SAM + UPRG -> H + 2 SAH + SHCL | cytoplasm | - | PICST_31820 | -
SS0622 | NADP + SHCL -> H + NADPH + SCL | cytoplasm | - | PICST_63116 | -
SS0623 | FE2 + SCL -> 3 H + SHEME | cytoplasm | - | PICST_63116 | -
SS0625 | FMN + H2O -> PI + RIBFLAV | extracellular | - | PICST_46121 or PICST_46975 or PICST_61096 or PICST_83142 | -
SS0629 | GTP + 3 H2O -> D6RP5P + FOR + 2 H + PPI | cytoplasm | - | PICST_30471 | -
SS0627 | D6RP5P + H2O + H -> APRU + NH3 | cytoplasm | - | PICST_53707 | -
SS0633 | APRU + H + NADPH -> APRBU + NADP | cytoplasm | - | PICST_53707 | -
SS0634 | APRBU + H2O -> 4R5AU + PI | cytoplasm | - | PICST_74933 or PICST_82137 | -
SS0635 | ATP + RIBFLAV -> ADP + FMN + H | mitochondria | - | PICST_50354 | -
SS0636 | ATP + FMN + H -> FAD + PPI | mitochondria | - | PICST_40011 | -
SS0641 | NADP + PYRDX <-> H + NADPH + PL | cytoplasm | - | PICST_59193 | -
SS0642 | ATP + PL -> ADP + H + PL5P | cytoplasm | - | PICST_31981 or PICST_34206 | -
SS0645 | 2 H2O + NH3 + 0.5 O2 + PL <-> 2 H2O2 + PDLA | cytoplasm | - | PICST_50793 | -
SS0640 | ATP + PDLA -> ADP + H + PDLA5P | cytoplasm | - | PICST_31981 or PICST_34206 | -
SS0638 | H2O + O2 + PDLA5P -> H2O2 + NH3 + PL5P | cytoplasm | - | PICST_50793 | -
SS0643 | ATP + PYRDX -> ADP + H + P5P | cytoplasm | - | PICST_31981 or PICST_34206 | -
SS0644 | O2 + PYRDX -> H2O2 + PL | cytoplasm | - | PICST_50793 | -
SS0660 | CMP + H2O -> CYTS + R5P | cytoplasm | - | - | -
SS0763 | CYTS + H2O + H -> NH3 + URA | cytoplasm | - | PICST_30000 and PICST_78481 and PICST_77724 | -
SS0680 | AMP + GTP <-> ADP + GDP | mitochondria | - | PICST_63834 | -
SS0685 | AMP + H2O -> AD + R5P | cytoplasm | - | PICST_44059 | -
SS0687 | AMP + ATP <-> 2 ADP | cytoplasm | - | PICST_65737 | -
SS0688 | AMP + ATP <-> 2 ADP | mitochondria | - | PICST_63834 | -
SS0689 | ATP -> CAMP + PPI | cytoplasm | - | PICST_67440 and PICST_67704 | -
SS0743 | CAMP + H2O -> AMP + H | cytoplasm | - | PICST_78746 | -
SS0699 | AMP + H2O + H -> IMP + NH3 | cytoplasm | - | PICST_40926 | -
SS0700 | ATP + H2O -> ADP + H + PI | cytoplasm | - | PICST_30157 or PICST_30672 or PICST_31786 or PICST_32083 or PICST_33561 or PICST_33873 or PICST_39246 or PICST_49179 or PICST_54293 or PICST_57110 or PICST_67560 or PICST_83848 or PICST_85147 or PICST_86369 or PICST_88824 or PICST_30460 or PICST_31021 or PICST_75361 or PICST_75213 | -
SS0701 | ADP + GTP + H -> AGTRP + PI | cytoplasm | - | PICST_48616 | -
SS0702 | GDP + GTP + H -> GTRP + PI | cytoplasm | - | PICST_48616 | -
SS0738 | GTRP + H2O -> GMP + GTP | cytoplasm | - | PICST_42119 or PICST_56209 | -
SS0713 | ADP + H2O -> AMP + H + PI | cytoplasm | - | PICST_75213 | -
SS0715 | GDP + H2O -> GMP + H + PI | cytoplasm | - | PICST_82228 or PICST_75213 | -
SS0717 | ATP + GDP <-> ADP + GTP | cytoplasm | - | PICST_67856 | -
SS0718 | ATP + UDP <-> ADP + UTP | cytoplasm | - | PICST_67856 | -
SS0742 | H2O + UTP -> H + PI + UDP | cytoplasm | - | PICST_75213 | -
SS0764 | ATP + NH3 + UTP -> ADP + CTP + 2 H + PI | cytoplasm | - | PICST_78143 | -
SS0830 | MVL + UTP -> H + PMVL + UDP | cytoplasm | - | PICST_40742 | -
SS0726 | H2O + UDP -> H + PI + UMP | cytoplasm | - | PICST_82228 or PICST_75213 | -
SS0731 | DCMP + H2O -> DC + PI | cytoplasm | - | PICST_32593 or PICST_47650 | -
SS0770 | DC + H2O + H -> DU + NH3 | cytoplasm | - | PICST_39066 | -
SS0732 | CMP + H2O -> CYTD + PI | cytoplasm | - | PICST_32593 or PICST_47650 | -
SS0766 | CYTD + H2O + H -> NH3 + URI | cytoplasm | - | PICST_39066 | -
SS0734 | DAMP + H2O -> DA + PI | cytoplasm | - | PICST_32593 or PICST_47650 | -
SS0661 | DA + H2O + H -> DIN + NH3 | cytoplasm | - | PICST_59156 | -
SS0735 | AMP + H2O -> ADN + PI | cytoplasm | - | PICST_32593 or PICST_47650 | -
SS0736 | DGMP + H2O -> DG + PI | cytoplasm | - | PICST_32593 or PICST_47650 | -
SS0740 | GTP + H2O -> GDP + H + PI | cytoplasm | - | PICST_75213 | -
SS0760 | DOROA + O2 -> H2O2 + OROA | cytoplasm | - | PICST_55711 | -
SS0762 | H + OMP -> CO2 + UMP | cytoplasm | - | PICST_50417 | -
SS0781 | ADP + ATP + H -> ATRP + PI | cytoplasm | - | PICST_48616 | -
SS0780 | ATRP + H2O <-> 2 ADP + 2 H | cytoplasm | - | PICST_62390 | -
SS0796 | ATP + H + SLF -> APS + PPI | cytoplasm | - | PICST_75451 | -
SS0790 | APS + ATP -> ADP + H + PAPS | cytoplasm | - | PICST_90976 | -
SS0810 | 2 FERI + NADPH -> 2 FERO + H + NADP | cytoplasm | - | PICST_55602 or PICST_77786 | -
SS0814 | H2O + PPI -> H + 2 PI | cytoplasm | - | PICST_83097 | -
SS0815 | H2O + PPI -> H + 2 PI | mitochondria | - | PICST_55811 | -
SS0817 | H2O + TMP <-> H + PPPI | cytoplasm | - | - | -
SS0816 | AMP + PPPI <-> ADP + PPI | cytoplasm | - | - | -
SS0827 | ATP + MVL -> ADP + H + PMVL | cytoplasm | - | PICST_40742 | -
SS0829 | GTP + MVL -> GDP + H + PMVL | cytoplasm | - | PICST_40742 | -
SS1000 | CO2 + H2O <-> HCO3 + H | cytoplasm | - | - | -
SS1001 | CO2 + H2O <-> HCO3 + H | mitochondria | - | - | -
SS1049 | 2 H2O + TPP -> H + 2 PI + THM | extracellular | - | - | -
SS1051 | H2O + THMP -> PI + THM | extracellular | - | - | -
SS0312 | DLAC + 2 FERI -> 2 FERO + PYR | mitochondria | - | PICST_86747 or PICST_89565 or PICST_31583 or PICST_52647 | -
SS0804 | 2 FERO + H2O2 -> 2 FERI + 2 H2O | mitochondria | - | PICST_67176 or PICST_85478 | -
SS0315 | 2 FERI + LLAC -> 2 FERO + PYR | mitochondria | - | PICST_53263 or PICST_80729 | -
SS0819 | 2 FERI + H + NADPH -> 2 FERO + NADP | mitochondria | - | PICST_55602 or PICST_77786 | -
SS0716 | H2O + IDP -> H + IMP + PI | cytoplasm | - | PICST_75213 or PICST_72696 | -
SS0725 | ATP + IDP <-> ADP + ITP | cytoplasm | - | PICST_67856 | -
SS0741 | H2O + ITP -> H + IDP + PI | cytoplasm | - | PICST_75213 or PICST_72696 | -